MIR513A1 (Homo sapiens): relations recorded in Comparative Toxicogenomics Database

MIR513A1 is affected by sodium arsenite [PMID 28972549].